EC 6.4.1.5: geranoyl-CoA carboxylase

Reaction catalysed:
- geranoyl-CoA + hydrogencarbonate + ATP = 3-(4-methylpent-3-en-1-yl)pent-2-enedioyl-CoA + ADP + phosphate + H(+)
Other names: geranyl-CoA carboxylase
Comments:
- Also carboxylates dimethylpropenoyl-CoA and farnesoyl-CoA.
Class: Ligases (EC 6.-.-.-) > Forming carbon-carbon bonds (EC 6.4.-.-) > Forming carbon-carbon bonds (EC 6.4.1.-)
Rhea reactions: geranoyl-CoA + hydrogencarbonate + ATP = 3-(4-methylpent-3-en-1-yl)pent-2-enedioyl-CoA + ADP + phosphate + H(+) (RHEA:17701)
